bradykinin + H2O = L-Phe-L-Arg + bradykinin(1-7)
Rhea reaction RHEA:71451

Left side:
- bradykinin [bradykinin(2+)]: CHEBI:132988; formula C50H75N15O11, charge 2; SMILES NC(=[NH2+])NCCC[C@H](NC(=O)[C@H](Cc1ccccc1)NC(=O)[C@@H]1CCCN1C(=O)[C@H](CO)NC(=O)[C@H](Cc1ccccc1)NC(=O)CNC(=O)[C@@H]1CCCN1C(=O)[C@@H]1CCCN1C(=O)[C@@H]([NH3+])CCCNC(N)=[NH2+])C(=O)[O-]
- H2O [water]: CHEBI:15377; formula H2O, charge 0; SMILES O
Right side:
- L-Phe-L-Arg [Phe-Arg(1+)]: CHEBI:133147; formula C15H24N5O3, charge 1; SMILES NC(=[NH2+])NCCC[C@H](NC(=O)[C@@H]([NH3+])Cc1ccccc1)C(=O)[O-]
- bradykinin(1-7) [[des-Phe8, des-Arg9]-bradykinin(1+)]: CHEBI:147352; formula C35H53N10O9, charge 1; SMILES NC(=[NH2+])NCCC[C@H]([NH3+])C(=O)N1CCC[C@H]1C(=O)N1CCC[C@H]1C(=O)NCC(=O)N[C@@H](Cc1ccccc1)C(=O)N[C@@H](CO)C(=O)N1CCC[C@H]1C(=O)[O-]
Reaction SMILES (left to right): NC(=[NH2+])NCCC[C@H](NC(=O)[C@H](CC1=CC=CC=C1)NC(=O)[C@@H]1CCCN1C(=O)[C@H](CO)NC(=O)[C@H](CC1=CC=CC=C1)NC(=O)CNC(=O)[C@@H]1CCCN1C(=O)[C@@H]1CCCN1C(=O)[C@@H]([NH3+])CCCNC(N)=[NH2+])C(=O)[O-].[H]O[H]>>NC(=[NH2+])NCCC[C@H](NC(=O)[C@@H]([NH3+])CC1=CC=CC=C1)C(=O)[O-].NC(=[NH2+])NCCC[C@H]([NH3+])C(=O)N1CCC[C@H]1C(=O)N1CCC[C@H]1C(=O)NCC(=O)N[C@@H](CC1=CC=CC=C1)C(=O)N[C@@H](CO)C(=O)N1CCC[C@H]1C(=O)[O-]
Status: approved, chemically balanced.

Enzymes curated in Swiss-Prot (9 proteins, 9 organisms):
- Homo sapiens (Human): ACE, Angiotensin-converting enzyme (P12821; physiological direction left-to-right; experimental; PMID:4322742, PMID:6055465, PMID:6270633, PMID:7683654, PMID:2558109)
- Bos taurus (Bovine): ACE, Angiotensin-converting enzyme (P12820; physiological direction left-to-right; by similarity)
- Gallus gallus (Chicken): ACE, Angiotensin-converting enzyme (Q10751; physiological direction left-to-right; by similarity)
- Mesocricetus auratus (Golden hamster): Ace, Angiotensin-converting enzyme (Q50JE5; physiological direction left-to-right; by similarity)
- Mus musculus (Mouse): Ace, Angiotensin-converting enzyme (P09470; physiological direction left-to-right; by similarity)
- Oryctolagus cuniculus (Rabbit): ACE, Angiotensin-converting enzyme (P12822; physiological direction left-to-right; by similarity)
- Pan troglodytes (Chimpanzee): ACE, Angiotensin-converting enzyme (Q9GLN7; physiological direction left-to-right; by similarity)
- Rattus norvegicus (Rat): Ace, Angiotensin-converting enzyme (P47820; physiological direction left-to-right; by similarity)
- Sus scrofa (Pig): ACE, Angiotensin-converting enzyme (F1RRW5; physiological direction left-to-right; curator inference; PMID:4962200)

Literature: PMID:7683654, PMID:4322742, PMID:6055465
